MetaCyc pathway class: Macromolecule Modification

ModelSEED biochemistry holds 360 reactions in this class.

Narrower classes: Nucleic Acid Processing; Protein Glycosylation; Protein Modification; tRNA Splicing

Pathways whose reactions all fall in this class (55):
- α-dystroglycan glycosylation (8 reactions)
- 5-(carboxymethoxy)uridine biosynthesis (2 reactions)
- 5-oxo-L-proline metabolism (7 reactions)
- 7-(3-amino-3-carboxypropyl)-wyosine biosynthesis (4 reactions)
- ABH and Lewis epitopes biosynthesis from type 1 precursor disaccharide (11 reactions)
- ABH and Lewis epitopes biosynthesis from type 2 precursor disaccharide (14 reactions)
- Ac/N-end rule pathway (21 reactions)
- archaeosine biosynthesis I (2 reactions)
- archaeosine biosynthesis II (2 reactions)
- Arg/N-end rule pathway (eukaryotic) (14 reactions)
- biosynthesis of Lewis epitopes (H. pylori) (13 reactions)
- cell-surface glycoconjugate-linked phosphocholine biosynthesis (4 reactions)
- complex N-linked glycan biosynthesis (plants) (15 reactions)
- complex N-linked glycan biosynthesis (vertebrates) (17 reactions)
- glycosaminoglycan-protein linkage region biosynthesis (8 reactions)
- i antigen and I antigen biosynthesis (8 reactions)
- L-alanine biosynthesis III (2 reactions)
- lipoprotein posttranslational modification (6 reactions)
- methylwyosine biosynthesis (4 reactions)
- mRNA capping I (6 reactions)
- mRNA capping II (8 reactions)
- mucin core 1 and core 2 O-glycosylation (10 reactions)
- mucin core 3 and core 4 O-glycosylation (4 reactions)
- N-end rule pathway I (prokaryotic) (3 reactions)
- N-end rule pathway II (prokaryotic) (2 reactions)
- N6-L-threonylcarbamoyladenosine37-modified tRNA biosynthesis (2 reactions)
- procollagen hydroxylation and glycosylation (9 reactions)
- protein N-glycosylation (bacterial) (11 reactions)
- protein N-glycosylation (Haloferax volcanii) (11 reactions)
- protein N-glycosylation (Methanococcus voltae) (5 reactions)
- protein N-glycosylation initial phase (eukaryotic) (22 reactions)
- protein N-glycosylation processing phase (plants and animals) (22 reactions)
- protein N-glycosylation processing phase (yeast) (5 reactions)
- protein NEDDylation (3 reactions)
- protein O-[N-acetyl]-glucosylation (2 reactions)
- protein O-glycosylation (Neisseria) (10 reactions)
- protein O-mannosylation I (yeast) (8 reactions)
- protein O-mannosylation II (mammals, core M1 and core M2) (6 reactions)
- protein O-mannosylation III (mammals, core M3) (6 reactions)
- protein Pupylation and dePupylation (3 reactions)
- protein S-nitrosylation and denitrosylation (5 reactions)
- protein SAMPylation and SAMP-mediated thiolation (6 reactions)
- protein ubiquitination (10 reactions)
- queuosine biosynthesis (7 reactions)
- terminal O-glycans residues modification (via type 2 precursor disaccharide) (13 reactions)
- tRNA methylation (yeast) (16 reactions)
- tRNA processing (16 reactions)
- tRNA splicing I (8 reactions)
- tRNA splicing II (2 reactions)
- tRNA-uridine 2-thiolation (bacteria) (9 reactions)
- tRNA-uridine 2-thiolation (cytoplasmic) (6 reactions)
- tRNA-uridine 2-thiolation (mammalian mitochondria) (4 reactions)
- tRNA-uridine 2-thiolation (thermophilic bacteria) (5 reactions)
- tRNA-uridine 2-thiolation (yeast mitochondria) (4 reactions)
- wybutosine biosynthesis (6 reactions)